Relations of Homo sapiens DNPEP in PhosphoSitePlus, through Pathway Commons

DNPEP has its phosphorylation controlled by PAK5 [PMID 31219614].